# ACYP1
Organism: Homo sapiens
Identifier: P07311
Protein name: Acylphosphatase-1

Regulation collected from pathway and interaction resources:
AR (Androgen receptor) regulates transcription of ACYP1 [HTRIdb; PMID 20610535]
ESR1 (Estrogen receptor) regulates transcription of ACYP1 [HTRIdb; PMID 18414489]
HIF1A (Hypoxia-inducible factor 1-alpha) regulates transcription of ACYP1 [HTRIdb; PMID 19828020]

Intercellular roles and location: intracellular